Automatic matches of the figure's words to Homo sapiens gene names (unchecked): PAEP, PREP, PTPN22, TCFL5, PIN1, UMOD

Caption: The biosynthesis pathways of various alkaloids and their corresponding responsive biosensors. (a) The biosynthesis of benzylisoquinoline alkaloids (BIAs) is shown along with the applications of DOD-coupled L-DOPA biosensor and RamR variant to enhance the production of (S)-reticuline and THP, respectively. Specifically, the DOD-coupled L-DOPA biosensor was used to screen tyrosine hydroxylase mutants in (S)-reticuline synthesis pathway, while RamR, a THP responsive biosensor, was utilized to screen O-methyltransferases (OMTs) in THP synthesis pathway. (b) The biosynthesis of theophylline and the potential application of a theophylline-sensing riboswitch. Riboswitches are easily manipulable, and therefore, manipulated theophylline-sensing riboswitches hold the potential to be applied in drug discovery of theophylline derivatives. (c) The biosynthesis of tryptophan-derived ergot alkaloids and the possible utilization of tryptophan-responsive biosensors. TrpR, a transcriptional repressor, can be used to balance cell growth and tryptophan production to provide sufficient precursor. TnaC, a leading peptide, acts as an activator to upregulate the synthases of D-lysergic acid. (d) The biosynthesis of putrescine is presented along with the application of a putrescine-responsive biosensor. PuuR is capable of detecting the titer of putrescine in real-time by testing PpuuO-controlled GFP readout. Abbreviation: G6P, glucose-6-phosphate; PEP, phosphoenolpyruvate; E4P, D-erythrose 4-phosphate; DAHP, 3-deoxy-D-arabino-heptulosonate-7-phosphate; CHA, Chorismate; AA, Anthranilate; 4HPP, 4-hydroxyphenylpyruvate; 4-HPAA, 4-hydroxyphenylacetaldehyde; NOR, norlaudanosoline; THP, tetrahydropapaverine. BIAs, benzylisoquinoline alkaloids; PP pathway, Pentose phosphate pathway. One solid arrow, one-step reaction; Two solid arrows, multiple-step reactions
Paper: Application of Metabolite-Responsive Biosensors for Plant Natural Products Biosynthesis. Jianli Zhang, et al. Biosensors (Basel). 2023 Jun;13(6). PMC10296705, F4
Pathway figure: Biosynthesis pathways of various alkaloids and their corresponding responsive biosensors
